# Opium tincture (JP18)
KEGG drug D06499

Properties:
- Source: Papaver somniferum
- Component: Morphine , Codeine, Papaverine, Noscapine

Efficacy:
- Analgesic (narcotic)

Class:
- Analgesic
- DG01984  Opioid analgesics

Classification:
- Anatomical Therapeutic Chemical (ATC) classification > A ALIMENTARY TRACT AND METABOLISM > A07 ANTIDIARRHEALS, INTESTINAL ANTIINFLAMMATORY/ANTIINFECTIVE AGENTS > A07D ANTIPROPULSIVES > A07DA Antipropulsives > A07DA02 Opium
- Anatomical Therapeutic Chemical (ATC) classification > N NERVOUS SYSTEM > N02 ANALGESICS > N02A OPIOIDS > N02AA Natural opium alkaloids > N02AA02 Opium
- Therapeutic category of drugs in Japan > 8  Narcotics > 81  Alkaloidal narcotics > 811  Opium alkaloids > 8113  Opiate tinctures and extracts
- Crude drugs > Dicot plants: others > Papaveraceae (poppy family)
- Drug groups > Analgesic > DG01984  Opioid analgesics > DG00091  Opium
- Drugs listed in the Japanese Pharmacopoeia > Crude drugs

Comment:
- Papaveraceae (poppy family) opium extract, Opium alkaloid
- Major component: Morphine
- Therapeutic category: 8113
- ATC code: A07DA02 N02AA02
- Chemical structure group: DG00091
- Product (DG00091): D03444<JP> D06499<JP>

Cross-references:
- CAS: 8008-60-4
- PubChem: 47208155
- NIKKAJI: J2.178.389G
